Causal activity model. Organism: Rattus norvegicus.

Other statements:
- Nup155 (located in nuclear envelope (part of liver)) [direct assay: PMID 8458861]

Gene products: Nup155

Model: Nup155 (Rat)
copied from: gomodel:60ad85f700002598